SNORD14E (Homo sapiens): relations recorded in Comparative Toxicogenomics Database

SNORD14E is affected by Dasatinib [PMID 20579391]; Lactic Acid [PMID 30851411]; cadmium dichloride [PMID 26314618]; melphalan [PMID 22363485]; methylisothiazolinone [PMID 31629900]; methylparaben [PMID 31745603].